RhoA/ROCK signaling pathway and Tau
Inhibition of Rho-kinase by fasudil contributes to the modulation of the synaptic plasticity response in the rat hippocampus. Ercan Babur, et al. Pflugers Arch. 2025 Apr 12;477(6). PMC12092528, F4

RhoA/ROCK signaling pathway and Tau. Rock reduces Akt activity through the activation of PTEN, an inhibitory protein. Decreased Akt activity reduces GSK-3β phosphorylation and thus its inhibition. As a result, increased GSK-3β activity results in tau hyperphosphorylation. Abbreviations: GEF, Guanine Nucleotide Exchange Factor; GAP, GTPase-activating protein; GSK-3β, glycogen synthase kinase-3β; LIMK, LIM kinase; MLC, myosin light chain; PIP2, phosphatidylinositol 4,5-bisphosphate; PIP3, phosphatidylinositol (3,4,5)-trisphosphate; ROCK, Rho-associated coiled-coil protein kinase

Possible Homo sapiens genes, matched automatically to the figure's text: RHO, GSK3B, PTEN
